Organism: Escherichia coli K-12
EC: 2.7.1.71

Reactions catalysed
Shikimic acid + Adenosine triphosphate => Adenosine diphosphate + Hydrogen Ion + shikimate 3-phosphate

Function
Involved in shikimate kinase activity. Catalyzes the specific phosphorylation of the 3-hydroxyl group of shikimic acid using ATP as a cosubstrate.

Enzyme or complex: shikimate kinase II (Shikimate kinase 2, aroL, UniProt P0A6E1)